Reaction: C-glucosyl-2-hydroxyflavanone (MNXM1364794) = isoorientin (MNXM736532) + H2O (WATER)
Not balanced or not checked.
Compounds:
- C-glucosyl-2-hydroxyflavanone (MNXM1364794; seedM:cpd23517), C21H21O11, charge -1, SMILES O=C(C=C([O-])C1=CC=C(O)C=C1)C1=C(O)C=C(O)C([C@@H]2O[C@H](CO)[C@@H](O)[C@H](O)[C@H]2O)=C1O
- isoorientin (MNXM736532; chebi:58333), C21H19O11, charge -1, SMILES O=C1C=C(C2=CC(O)=C(O)C=C2)OC2=CC([O-])=C([C@@H]3O[C@H](CO)[C@@H](O)[C@H](O)[C@H]3O)C(O)=C12
- H2O (WATER; mnx:WATER), H2O, charge 0, SMILES [H]O[H]

The same reaction in each source database:
- ModelSEED: C-glucosyl-2-hydroxyflavanone = H2O + H+ + Isoorientin

Names: RXN-11686.c

Source identifiers: ModelSEED rxn22052
MetaNetX MNXR176138
